Ryanodine 3 complex
Organism: Homo sapiens
Complex Portal accession: CPX-3162
Also called: Brain ryanodine receptor-calcium release channel complex; Brain-type ryanodine receptor complex; Type 3 ryanodine receptor complex
Assembly: Homotetramer

A large homotetrameric intracellular calcium channel, member of the ryanodine receptors family, responsible for the release of Ca2+ from the SR in muscle cells, thereby triggering muscle fiber contraction. Also responsible for the release of Ca2+ from the ER in non-muscle cell types. Predominantly expressed in the diaphragm muscles, smooth muscle cells and in the brain (mainly in hippocampus, thalamus, Purkinje cells, corpus striatum) and in low levels in many other organs. RyR3 physically interacts with other proteins, small molecules and ions that modulate its activity: Low Ca+2 concentration activates RyR3, by binding to specific high-affinity Ca+2 sites. High Ca+2 concentration inhibits RyR3, by binding to less specific low-affinity Ca+2 sites. ATP stimulates RyR1 channel activity. Calmodulin with bound calcium inhibits the RyR3 channel activity, as is binding to magnesium ions (Mg+2). Binding to FKBP may physically stabilize the coordinated gating of the four RyRs in one RyR homotetramer.

Properties: The functional form of the RyR3 calcium channel is a 30 S homotetramer of negatively charged and cooperatively coupled subunits of high molecular weight. MW (tetramer) >2 MDa The calcium release channel activity resides in the C-terminal region while the remaining part of the protein constitutes the foot structure spanning the junctional gap between the sarcoplasmic reticulum (SR) and the T-tubule. The basic architecture can be described as a mushroom, with a large cup representing ~80% of the volume located in the cytoplasm and the stalk crossing the membrane into the SR/ER lumen. The large cytoplasmic domain is the site of interactions with a large number of the modulators of channel activity. Specifically, the corners of the cytoplasmic area, also called clamps, are the sites of interactions with modulators.

Gene Ontology: calcium ion transmembrane transport (GO:0070588); sarcoplasmic reticulum membrane (GO:0033017); calcium ion binding (GO:0005509); ryanodine-sensitive calcium-release channel activity (GO:0005219); ryanodine receptor complex (GO:1990425); calmodulin binding (GO:0005516)

Components:
- RYR3 (Ryanodine receptor 3, UniProt Q15413), 4 copies

Ligands: Calmodulin (P62158). .; FKBP1A (P62942).; Calcium ions (Ca+2) (CHEBI:29108).; ATP (CHEBI:15422). .; Magnesium ions (Mg+2) (CHEBI:18420).
Rhea reactions: RHEA:29671
Reactome: R-HSA-2855220
Evidence: biological system reconstruction evidence based on orthology evidence used in manual assertion (ECO:0005544)
References: PMID 15276012, PMID 16084392, PMID 22822064, PMID 20961976, PMID 18003898